Pathway figure: Proposed mechanisms of the catalytic cycle of Top1 (Pathway a) and the inhibition of Top1 by CPT (Pathway b) and CY13II (Pathway c)
Paper: A Novel DNA Topoisomerase I Inhibitor with Different Mechanism from Camptothecin Induces G2/M Phase Cell Cycle Arrest to K562 Cells. Ning Wu, et al. Biochemistry. ;49(47):10131-10136. PMC3010555, F6
